Reaction: (Z)-1-(L-cystein-S-yl)-N-hydroxy-omega-(methylsulfanyl)hexan-1-imine (MNXM12911) + H2O (WATER) = pyruvate (MNXM23) + NH4(+) (MNXM729302) + (Z)-omega-(methylsulfanyl)hexyl-thiohydroximate (MNXM8198)
Mass and charge balanced.
Compounds:
- (Z)-1-(L-cystein-S-yl)-N-hydroxy-omega-(methylsulfanyl)hexan-1-imine (MNXM12911; metacycM:CPDQT-407), C10H20N2O3S2, charge 0, SMILES CSCCCCC/C(=N/O)SC[C@H]([NH3+])C(=O)[O-]
- H2O (WATER; mnx:WATER), H2O, charge 0, SMILES [H]O[H]
- pyruvate (MNXM23; chebi:15361), C3H3O3, charge -1, SMILES CC(=O)C(=O)[O-]
- NH4(+) (MNXM729302; chebi:28938), H4N, charge 1, SMILES [H][N+]([H])([H])[H]
- (Z)-omega-(methylsulfanyl)hexyl-thiohydroximate (MNXM8198; metacycM:CPDQT-412), C7H15NOS2, charge 0, SMILES CSCCCCC/C(S)=N/O

The same reaction in each source database:
- MetaCyc: (Z)-1-(L-cystein-S-yl)-N-hydroxy-omega-(methylsulfanyl)hexan-1-imine + H2O => (Z)-omega-(methylsulfanyl)hexyl-thiohydroximate + pyruvate + ammonium
- ModelSEED: H2O + S-6-methylthiohexylhydroximoyl-L-cysteine = NH3 + Pyruvate + H+ + 6-methylthiohexylhydroximate
- ModelSEED: H2O + S-6-methylthiohexylhydroximoyl-L-cysteine = Pyruvate + H+ + NH4+ + 6-methylthiohexylhydroximate

Names: RXNQT-4320.c; cysteine-S-conjugate beta-lyase
EC numbers: 4.4.1.-; 4.4.1.13 (cysteine-S-conjugate beta-lyase)
Source identifiers: MetaCyc RXNQT-4320, ModelSEED rxn27042, ModelSEED rxn45623
MetaNetX MNXR123831
